MNXR173712: R09468

Reaction: Secondary alcohol (MNXM728686) = Ketone (MNXM736420)
Not balanced or not checked.
Compounds:
- Secondary alcohol (MNXM728686; seedM:cpd11679), CH2O*2, charge 0, SMILES [*]C([*])([H])O[H]
- Ketone (MNXM736420; seedM:cpd11733), CO*2, charge 0, SMILES [*]C([*])=O

The same reaction in each source database:
- ModelSEED rxn16310 (R09468): Secondary alcohol = 2 H+ + Ketone
